Reaction: H2O + 1-Phosphatidyl-D-myo-inositol 4,5-bisphosphate <-> 1,2-Diacyl-sn-glycerol + D-myo-Inositol 1,4,5-trisphosphate (SABIO-RK)

Bos taurus: phosphoinositide phospholipase C (EC 3.1.4.11), PLCB1 (P10894). Source: Concentration of enzyme-dependent activation of PLC-beta 1 and PLC-beta 2 by G alpha 11 and beta gamma-subunits (PMID 8519600).
  - H2O + 1-Phosphatidyl-D-myo-inositol 4,5-bisphosphate => 1,2-Diacyl-sn-glycerol + D-myo-Inositol 1,4,5-trisphosphate; tissue brain; activated by Ca2+; rate law Activation; pH 7.2, 30 °C; concentration(1-Phosphatidyl-D-myo-inositol 4,5-bisphosphate) 0.0001 M, Activation constant(Ca2+) 3.2e-07 M, concentration(unknown compound) 5e-05 to 0.0001 mg/ml
  - 1-Phosphatidyl-D-myo-inositol 4,5-bisphosphate + H2O => 1,2-Diacyl-sn-glycerol + D-myo-Inositol 1,4,5-trisphosphate; tissue brain; rate law Michaelis-Menten; pH 7.2, 30 °C; concentration(unknown compound) 5e-05 to 0.0001 mg/ml, Km(1-Phosphatidyl-D-myo-inositol 4,5-bisphosphate) 0.00054 M, Vmax 0.0035 mol s^-1 g^-1, concentration(1-Phosphatidyl-D-myo-inositol 4,5-bisphosphate) 3e-05 to 0.0008 M
Homo sapiens: phosphoinositide phospholipase C (EC 3.1.4.11), PLCB2 (Q00722). Source: Concentration of enzyme-dependent activation of PLC-beta 1 and PLC-beta 2 by G alpha 11 and beta gamma-subunits (PMID 8519600).
  - H2O + 1-Phosphatidyl-D-myo-inositol 4,5-bisphosphate => D-myo-Inositol 1,4,5-trisphosphate + 1,2-Diacyl-sn-glycerol; rate law Michaelis-Menten; recombinant; pH 7.2, 30 °C; Vmax 0.0015 mol s^-1 g^-1, concentration(unknown compound) 5e-05 to 0.0001 mg/ml, Km(1-Phosphatidyl-D-myo-inositol 4,5-bisphosphate) 0.00025 M, concentration(1-Phosphatidyl-D-myo-inositol 4,5-bisphosphate) 3e-05 to 0.0008 M
  - H2O + 1-Phosphatidyl-D-myo-inositol 4,5-bisphosphate => D-myo-Inositol 1,4,5-trisphosphate + 1,2-Diacyl-sn-glycerol; activated by Ca2+; rate law Activation; recombinant; pH 7.2, 30 °C; concentration(unknown compound) 5e-05 to 0.0001 mg/ml, concentration(1-Phosphatidyl-D-myo-inositol 4,5-bisphosphate) 0.0001 M, Activation constant(Ca2+) 2.1e-07 M
  - H2O + 1-Phosphatidyl-D-myo-inositol 4,5-bisphosphate => 1,2-Diacyl-sn-glycerol + D-myo-Inositol 1,4,5-trisphosphate; tissue HL-60 cell; rate law Michaelis-Menten; pH 7.2, 30 °C; Km(1-Phosphatidyl-D-myo-inositol 4,5-bisphosphate) 0.00025 M, concentration(1-Phosphatidyl-D-myo-inositol 4,5-bisphosphate) 3e-05 to 0.0008 M, concentration(unknown compound) 5e-05 to 0.0001 mg/ml, Vmax 0.0008333 mol s^-1 g^-1
  - 1-Phosphatidyl-D-myo-inositol 4,5-bisphosphate + H2O => 1,2-Diacyl-sn-glycerol + D-myo-Inositol 1,4,5-trisphosphate; tissue HL-60 cell; activated by Ca2+; rate law Activation; pH 7.2, 30 °C; Activation constant(Ca2+) 3.7e-07 M, concentration(unknown compound) 5e-05 to 0.0001 mg/ml, concentration(1-Phosphatidyl-D-myo-inositol 4,5-bisphosphate) 0.0001 M
Homo sapiens: phosphoinositide phospholipase C (EC 3.1.4.11), PLCD3 (Q8N3E9). Source: Phospholipase C-delta3 binds with high specificity to phosphatidylinositol 4,5-bisphosphate and phosphatidic acid in bilayer membranes (PMID 10336610).
  - H2O + 1-Phosphatidyl-D-myo-inositol 4,5-bisphosphate => 1,2-Diacyl-sn-glycerol + D-myo-Inositol 1,4,5-trisphosphate; tissue fibroblast; cofactor Ca2+; recombinant; pH 7.2, 37 °C; Km(1-Phosphatidyl-D-myo-inositol 4,5-bisphosphate) 0.0001053 ± 1.26e-05 M, concentration(1-Phosphatidyl-D-myo-inositol 4,5-bisphosphate) 1e-05 to 0.0001 M, Vmax 0.000475 ± 0.0001433 mol s^-1 g^-1, concentration(Ca2+) 9.89e-05 M
  - H2O + 1-Phosphatidyl-D-myo-inositol 4,5-bisphosphate => D-myo-Inositol 1,4,5-trisphosphate + 1,2-Diacyl-sn-glycerol; tissue fibroblast; activated by 1,2-Diacyl-sn-glycerol 3-phosphate; cofactor Ca2+; recombinant; pH 7.2, 37 °C; concentration(1,2-Diacyl-sn-glycerol 3-phosphate) 0.2 mol, Vmax 0.0006667 ± 9.5e-05 mol s^-1 g^-1, concentration(Ca2+) 9.89e-05 M, Km(1-Phosphatidyl-D-myo-inositol 4,5-bisphosphate) 6.45e-05 ± 1.07e-05 M, concentration(1-Phosphatidyl-D-myo-inositol 4,5-bisphosphate) 1e-05 to 0.0001 M
  - H2O + 1-Phosphatidyl-D-myo-inositol 4,5-bisphosphate => 1,2-Diacyl-sn-glycerol + D-myo-Inositol 1,4,5-trisphosphate; tissue fibroblast; activated by 1,2-Diacyl-sn-glycerol 3-phosphate; cofactor Ca2+; recombinant; pH 7.2, 37 °C; Km(1-Phosphatidyl-D-myo-inositol 4,5-bisphosphate) 3.51e-05 ± 8.3e-06 M, Vmax 0.001112 ± 0.00012 mol s^-1 g^-1, concentration(1-Phosphatidyl-D-myo-inositol 4,5-bisphosphate) 1e-05 to 0.0001 M, concentration(Ca2+) 9.89e-05 M, concentration(1,2-Diacyl-sn-glycerol 3-phosphate) 0.4 mol
Mammalia: phosphoinositide phospholipase C (EC 3.1.4.11). Source: Dissection of the Steps of Phospholipase C beta 2 Activity That Are Enhanced by G beta gamma Subunits (PMID 15709770).
  - 1-Phosphatidyl-D-myo-inositol 4,5-bisphosphate + H2O => D-myo-Inositol 1,4,5-trisphosphate + 1,2-Diacyl-sn-glycerol; rate law Hill Cooperativity; recombinant; pH 7.2, 37 °C; Vmax 0.005037 mol s^-1 g^-1, concentration(1-Phosphatidyl-D-myo-inositol 4,5-bisphosphate) 5e-06 to 0.0001 M, concentration(unknown compound) 3.5e-07 M, S_half(1-Phosphatidyl-D-myo-inositol 4,5-bisphosphate) 7.98e-05 M, Hill coefficient(1-Phosphatidyl-D-myo-inositol 4,5-bisphosphate) 2
  - H2O + 1-Phosphatidyl-D-myo-inositol 4,5-bisphosphate => D-myo-Inositol 1,4,5-trisphosphate + 1,2-Diacyl-sn-glycerol; rate law Hill Cooperativity; recombinant; pH 7.2, 37 °C; concentration(unknown compound) 3.5e-07 M, Vmax 0.004932 mol s^-1 g^-1, S_half(1-Phosphatidyl-D-myo-inositol 4,5-bisphosphate) 8.411e-05 M, Hill coefficient(1-Phosphatidyl-D-myo-inositol 4,5-bisphosphate) 2, concentration(1-Phosphatidyl-D-myo-inositol 4,5-bisphosphate) 5e-06 to 0.0001 M
  - 1-Phosphatidyl-D-myo-inositol 4,5-bisphosphate + H2O => 1,2-Diacyl-sn-glycerol + D-myo-Inositol 1,4,5-trisphosphate; rate law Hill Cooperativity; recombinant; pH 7.2, 37 °C; Hill coefficient(1-Phosphatidyl-D-myo-inositol 4,5-bisphosphate) 2, concentration(1-Phosphatidyl-D-myo-inositol 4,5-bisphosphate) 5e-06 to 0.0001 M, S_half(1-Phosphatidyl-D-myo-inositol 4,5-bisphosphate) 8.426e-05 M, Vmax 0.001676 mol s^-1 g^-1
  - 1-Phosphatidyl-D-myo-inositol 4,5-bisphosphate + H2O => D-myo-Inositol 1,4,5-trisphosphate + 1,2-Diacyl-sn-glycerol; rate law Hill Cooperativity; recombinant; pH 7.2, 37 °C; S_half(1-Phosphatidyl-D-myo-inositol 4,5-bisphosphate) 0.0001898 M, Vmax 0.001684 mol s^-1 g^-1, Hill coefficient(1-Phosphatidyl-D-myo-inositol 4,5-bisphosphate) 2, concentration(1-Phosphatidyl-D-myo-inositol 4,5-bisphosphate) 5e-06 to 0.0001 M
Oryctolagus cuniculus: phosphoinositide phospholipase C (EC 3.1.4.11). Source: Studies on the properties of triphosphoinositide phosphomonoesterase and phosphodiesterase of rabbit iris smooth muscle (PMID 214133).
  - H2O + 1-Phosphatidyl-D-myo-inositol 4,5-bisphosphate => D-myo-Inositol 1,4,5-trisphosphate + 1,2-Diacyl-sn-glycerol; tissue iris smooth muscle; rate law Michaelis-Menten; pH 7.2, 37 °C; concentration(1-Phosphatidyl-D-myo-inositol 4,5-bisphosphate) 0 to 0.0007 M, Vmax 6.417e-07 mol s^-1 g^-1, concentration(unknown compound) 0.3 mg/ml, Km(1-Phosphatidyl-D-myo-inositol 4,5-bisphosphate) 0.00012 M
Rattus norvegicus: phosphoinositide phospholipase C (EC 3.1.4.11), Plcb1 (P10687). Source: Concentration of enzyme-dependent activation of PLC-beta 1 and PLC-beta 2 by G alpha 11 and beta gamma-subunits (PMID 8519600).
  - H2O + 1-Phosphatidyl-D-myo-inositol 4,5-bisphosphate => D-myo-Inositol 1,4,5-trisphosphate + 1,2-Diacyl-sn-glycerol; rate law Michaelis-Menten; recombinant; pH 7.2, 30 °C; Vmax 0.00085 mol s^-1 g^-1, concentration(1-Phosphatidyl-D-myo-inositol 4,5-bisphosphate) 3e-05 to 0.0008 M, concentration(unknown compound) 5e-05 to 0.0001 mg/ml, Km(1-Phosphatidyl-D-myo-inositol 4,5-bisphosphate) 0.00021 M
  - 1-Phosphatidyl-D-myo-inositol 4,5-bisphosphate + H2O => 1,2-Diacyl-sn-glycerol + D-myo-Inositol 1,4,5-trisphosphate; activated by Ca2+; rate law Activation; recombinant; pH 7.2, 30 °C; concentration(1-Phosphatidyl-D-myo-inositol 4,5-bisphosphate) 0.0001 M, Activation constant(Ca2+) 2.9e-07 M, concentration(unknown compound) 5e-05 to 0.0001 mg/ml
Rattus norvegicus: phosphoinositide phospholipase C (EC 3.1.4.11), Plcd1 (P10688). Source: Catalytic domain of phosphoinositide-specific phospholipase C (PLC). Mutational analysis of residues within the active site and hydrophobic ridge of plcdelta1 (PMID 9565585).
  - 1-Phosphatidyl-D-myo-inositol 4,5-bisphosphate + H2O => D-myo-Inositol 1,4,5-trisphosphate + 1,2-Diacyl-sn-glycerol; tissue brain; cofactor Ca2+; concentration(1-Phosphatidyl-D-myo-inositol 4,5-bisphosphate) 5.5e-05 to 0.00066 M, concentration(Ca2+) 5e-05 M, Km(1-Phosphatidyl-D-myo-inositol 4,5-bisphosphate) 8.3e-05 ± 1.5e-05 M
  - 1-Phosphatidyl-D-myo-inositol 4,5-bisphosphate + H2O => D-myo-Inositol 1,4,5-trisphosphate + 1,2-Diacyl-sn-glycerol; tissue brain; cofactor Ca2+; concentration(Ca2+) 5e-05 M, concentration(1-Phosphatidyl-D-myo-inositol 4,5-bisphosphate) 5.5e-05 to 0.00066 M, Km(1-Phosphatidyl-D-myo-inositol 4,5-bisphosphate) 0.00011 ± 2.1e-05 M
  - H2O + 1-Phosphatidyl-D-myo-inositol 4,5-bisphosphate => D-myo-Inositol 1,4,5-trisphosphate + 1,2-Diacyl-sn-glycerol; tissue brain; cofactor Ca2+; Km(1-Phosphatidyl-D-myo-inositol 4,5-bisphosphate) 7.4e-05 ± 1.4e-05 M, concentration(1-Phosphatidyl-D-myo-inositol 4,5-bisphosphate) 5.5e-05 to 0.00066 M, concentration(Ca2+) 5e-05 M
  - H2O + 1-Phosphatidyl-D-myo-inositol 4,5-bisphosphate => D-myo-Inositol 1,4,5-trisphosphate + 1,2-Diacyl-sn-glycerol; tissue brain; cofactor Ca2+; rate law Michaelis-Menten; recombinant; pH 6.8, 37 °C; concentration(Ca2+) 5e-05 M, Km(1-Phosphatidyl-D-myo-inositol 4,5-bisphosphate) 8.3e-05 ± 1.7e-05 M, concentration(1-Phosphatidyl-D-myo-inositol 4,5-bisphosphate) 5.5e-05 to 0.00066 M
  - 1-Phosphatidyl-D-myo-inositol 4,5-bisphosphate + H2O => D-myo-Inositol 1,4,5-trisphosphate + 1,2-Diacyl-sn-glycerol; tissue brain; cofactor Ca2+; concentration(Ca2+) 5e-05 M, concentration(1-Phosphatidyl-D-myo-inositol 4,5-bisphosphate) 5.5e-05 to 0.00066 M, Km(1-Phosphatidyl-D-myo-inositol 4,5-bisphosphate) 0.000125 ± 2.1e-05 M
Rattus norvegicus: phosphoinositide phospholipase C (EC 3.1.4.11), Plce1 (Q99P84). Source: RhoA activates purified phospholipase C-epsilon by a guanine nucleotide-dependent mechanism (PMID 15322077).
  - H2O + 1-Phosphatidyl-D-myo-inositol 4,5-bisphosphate => D-myo-Inositol 1,4,5-trisphosphate + 1,2-Diacyl-sn-glycerol; cofactor Ca2+; rate law Michaelis-Menten; recombinant; pH 7.4, 25 °C; Km(1-Phosphatidyl-D-myo-inositol 4,5-bisphosphate) 6e-06 M, EC50(Ca2+) 6.5e-08 ± 1.1e-08 M, concentration(1-Phosphatidyl-D-myo-inositol 4,5-bisphosphate) 0 to 0.0001 M, concentration(Ca2+) 1e-06 M, concentration(unknown compound) 3.3e-05 mg/ml, Vmax 0.0001083 mol s^-1 g^-1
Rattus norvegicus: phosphoinositide phospholipase C (EC 3.1.4.11), Plce1 (Q99P84), RHOA (P61586). Source: RhoA activates purified phospholipase C-epsilon by a guanine nucleotide-dependent mechanism (PMID 15322077).
  - 1-Phosphatidyl-D-myo-inositol 4,5-bisphosphate + H2O => D-myo-Inositol 1,4,5-trisphosphate + 1,2-Diacyl-sn-glycerol; activated by RhoA; cofactor Ca2+; rate law Activation; recombinant; pH 7.4, 25 °C; concentration(Ca2+) 1e-06 M, concentration(unknown compound) 0.000167 mg/ml, Activation constant(RhoA) 5.8e-08 ± 1.8e-08 M